Representation of the TGFB, BMP, and WNT signaling pathways
Mechanisms of the Osteogenic Switch of Smooth Muscle Cells in Vascular Calcification: WNT Signaling, BMPs, Mechanotransduction, and EndMT. John Tyson, et al. Bioengineering (Basel). 2020 Sep;7(3):88. PMC7552614, F10

Representation of the TGF-β, BMP, and WNT signaling pathways. The processes that lead to endMT through each pathway are displayed [].

Possible Homo sapiens genes, matched automatically to the figure's text: CTNNB1, MTOR, SMAD4
